Curated chemical-gene interactions, Comparative Toxicogenomics Database
Organism: Rattus norvegicus

Interactions in context:
- the compound inhibits the reaction [lipopolysaccharide, Escherichia coli O111 B4 results in increased phosphorylation of IKBKB protein] (PMID 20190013)
- the compound inhibits the reaction [lipopolysaccharide, Escherichia coli O111 B4 results in increased expression of IL1B mRNA] (PMID 20190013)
- the compound inhibits the reaction [lipopolysaccharide, Escherichia coli O111 B4 results in increased secretion of IL1B protein] (PMID 20190013)
- the compound inhibits the reaction [lipopolysaccharide, Escherichia coli O111 B4 results in increased phosphorylation of MAPK1 protein] (PMID 20190013)
- the compound inhibits the reaction [lipopolysaccharide, Escherichia coli O111 B4 results in increased phosphorylation of MAPK3 protein] (PMID 20190013)
- the compound inhibits the reaction [lipopolysaccharide, Escherichia coli O111 B4 affects the localization of NCF1 protein] (PMID 20190013)
- the compound inhibits the reaction [[lipopolysaccharide, Escherichia coli O111 B4 affects the localization of NCF1 protein] which results in increased abundance of Reactive Oxygen Species] (PMID 20190013)
- the compound inhibits the reaction [lipopolysaccharide, Escherichia coli O111 B4 results in increased phosphorylation of and results in increased degradation of NFKBIA protein] (PMID 20190013)
- the compound inhibits the reaction [lipopolysaccharide, Escherichia coli O111 B4 results in increased expression of NOS2 mRNA] (PMID 20190013)
- the compound inhibits the reaction [lipopolysaccharide, Escherichia coli O111 B4 results in increased expression of NOS2 protein] (PMID 20190013)
- the compound inhibits the reaction [lipopolysaccharide, Escherichia coli O111 B4 results in increased phosphorylation of RELA protein] (PMID 20190013)
- the compound inhibits the reaction [lipopolysaccharide, Escherichia coli O111 B4 results in increased expression of TNF mRNA] (PMID 20190013)
- the compound inhibits the reaction [lipopolysaccharide, Escherichia coli O111 B4 results in increased secretion of TNF protein] (PMID 20190013)

Compound: 7-(2-(cyclopropylmethoxy)-6-hydroxyphenyl)-5-(3-piperidinyl)-1,4-dihydro-2H-pyrido(2,3-d)(1,3)oxazin-2-one (MeSH C502972)
